Dimethylallyl diphosphate biosynthesis in Thermotoga sp. (strain RQ2)

Class: Isoprenoid biosynthesis

Sub-pathway: dimethylallyl diphosphate from (2E)-4-hydroxy-3-methylbutenyl diphosphate
Step 1 of 1: 4-hydroxy-3-methylbut-2-enyl diphosphate reductase, gene ispH (TRQ2_1336), UniProt B1LBI2, EC 1.17.7.4
  isopentenyl diphosphate + 2 oxidized [2Fe-2S]-[ferredoxin] + H2O = (2E)-4-hydroxy-3-methylbut-2-enyl diphosphate + 2 reduced [2Fe-2S]-[ferredoxin] + 2 H(+) [RHEA:24488]
  dimethylallyl diphosphate + 2 oxidized [2Fe-2S]-[ferredoxin] + H2O = (2E)-4-hydroxy-3-methylbut-2-enyl diphosphate + 2 reduced [2Fe-2S]-[ferredoxin] + 2 H(+) [RHEA:24825]
  Cofactors: [4Fe-4S] cluster
  Evidence for the pathway: by sequence model
